One subsystem of iCN718, a genome-scale metabolic model of Acinetobacter baumannii AYE: 5 reactions and 7 genes.

reaction | equation | compartment | EC | gene rule | PMID
Aspartate 1-decarboxylase | L-Aspartate + H+ => Beta-Alanine + CO2 | cytosol | 4.1.1.15, 4.1.1.11 | ABAYE_RS14875 | -
B alanine pyruvate aminotransferase | Beta-Alanine + Pyruvate <=> L-Alanine + Malonate semialdehyde | cytosol | 2.6.1.18 | ABAYE_RS06905 | -
ALAB | 2-Oxoglutarate + Beta-Alanine <=> L-Glutamate + All-trans-Octaprenyl diphosphate | cytosol | - | - | -
CAO | 1 3 Diaminopropane + O2 <=> 3 Aminopropanal + Hydrogen peroxide + Ammonium | cytosol | - | tynA [ABAYE_RS08870] | -
Beta-Aminopropion aldehyde NAD+ oxidoreductase | Beta-Aminopropion aldehyde + H2O + NAD+ => Beta-Alanine + 2 H+ + NADH | cytosol | - | ABAYE_RS05595 or ABAYE_RS07685 or ABAYE_RS11785 or ABAYE_RS14150 | -

Genes: ABAYE_RS06905, ABAYE_RS14875, tynA, ABAYE_RS05595, ABAYE_RS07685, ABAYE_RS11785, ABAYE_RS14150

Subsystem: beta-Alanine metabolism